iECDH10B_1368: Folate Metabolism
Organism: Escherichia coli str. K-12 substr. DH10B
9 reactions and 10 genes.

1. Glycolaldehyde dehydrogenase, EC 1.2.1.21
   Glycolaldehyde + H2O + NAD+ => Glycolate + 2 H+ + NADH  (cytosol)
   Genes: aldA

2. Formyltetrahydrofolate deformylase, EC 3.5.1.10
   10-Formyltetrahydrofolate + H2O => Formate + H+ + 5,6,7,8-Tetrahydrofolate  (cytosol)
   Genes: purU

3. Formate-tetrahydrofolate ligase, EC 6.3.4.3
   ATP + Formate + 5,6,7,8-Tetrahydrofolate => 10-Formyltetrahydrofolate + ADP + Phosphate  (cytosol)

4. Methenyltetrahydrofolate cyclohydrolase, EC 3.5.4.9, 1.5.1.15
   H2O + 5,10-Methenyltetrahydrofolate <=> 10-Formyltetrahydrofolate + H+  (cytosol)
   Genes: folD

5. Glycine Cleavage System, EC 1.4.4.2, 1.8.1.4, 2.1.2.10
   Glycine + NAD+ + 5,6,7,8-Tetrahydrofolate => CO2 + 5,10-Methylenetetrahydrofolate + NADH + Ammonium  (cytosol)
   Genes: gcvH and gcvP and gcvT and lpd

6. Methylenetetrahydrofolate dehydrogenase (NADP), EC 1.5.1.5
   5,10-Methylenetetrahydrofolate + NADP+ <=> 5,10-Methenyltetrahydrofolate + NADPH  (cytosol)
   Genes: folD

7. Tetrahydrofolate aminomethyltransferase, EC 2.1.2.10
   H2O + 5,10-Methenyltetrahydrofolate => 5-Formyltetrahydrofolate + H+  (cytosol)
   Genes: glyA

8. Aminomethyltransferase, EC 2.1.2.10
   5-Formyltetrahydrofolate + H+ => H2O + 5,10-Methenyltetrahydrofolate  (cytosol)
   Genes: ygfA

9. 5,10-methylenetetrahydrofolate reductase (NADH), EC 1.5.1.20
   2 H+ + 5,10-Methylenetetrahydrofolate + NADH => 5-Methyltetrahydrofolate + NAD+  (cytosol)
   Genes: metF